5-hydroxytryptamine receptor 1A (HTR1A, UniProt P08908)

Organism: Homo sapiens

Function:
This is one of the several different receptors for 5- hydroxytryptamine (serotonin), a biogenic hormone that functions as a neurotransmitter, a hormone, and a mitogen. The activity of this receptor is mediated by G proteins that inhibit adenylate cyclase activity